ModelSEED biochemistry: EC 3.5.5

27 reactions.

3.5.5.4-RXN (rxn30587): L-3-Cyanoalanine => NH3 + L-Aspartate. EC 3.5.5.4-; not balanced as written (MI:H:4/O:2)
hydrogen cyanide aminohydrolase (rxn39260): 2 H2O + HCN => NH3 + Formate. EC 3.5.5.-; KEGG R00152
Nitrile aminohydrolase (rxn00388): 2 H2O + H+ + R-CN <=> NH3 + Carboxylic acid. EC 3.5.5.1, 3.5.5.2, 3.5.5.5, 3.5.5.7; KEGG R00540
gamma-Amino-gamma-cyanobutanoate aminohydrolase (rxn01377): 2 H2O + H+ + 4-Amino-4-cyanobutanoic acid <=> NH3 + L-Glutamate. EC 3.5.5.1; KEGG R01887; BiGG NIT2_3, NTRLASE3; also called Probable hydrolase NIT2; nitrilase
3-Indoleacetonitrile aminohydrolase (rxn02219): 2 H2O + 3-Indoleacetonitrile => NH3 + Indoleacetate. EC 3.5.5.1; KEGG R03093; MetaCyc RXN-1404; BiGG NIT2_1, NTRLASE; Rhea 45776, 45777, 45778, 45779; also called Probable hydrolase NIT2; nitrilase
alpha-Aminopropiononitrile aminohydrolase (rxn02525): NH3 + Alanine => 2 H2O + H+ + alpha-Aminopropiononitrile. EC 3.5.5.1; KEGG R03542
Nitrile aminohydrolase (rxn03870): 2 H2O + Cyanobenzene => NH3 + Benzoate. EC 3.5.5.1; KEGG R05591
phenylacetonitrile aminohydrolase (rxn07645): NH3 + PACT => 2 H2O + H+ + Benzyl cyanide. EC 3.5.5.1; KEGG R07855; also called NIT2 (NITRILASE 2)
alpha-Aminopropiononitrile aminohydrolase (rxn09519): 2 H2O + H+ + alpha-Aminopropiononitrile <=> NH3 + L-Alanine. EC 3.5.5.1; KEGG R03542; BiGG NIT2_2, NTRLASE2; also called Probable hydrolase NIT2; nitrilase
gamma-Amino-gamma-cyanobutanoate aminohydrolase (rxn15273): 2 H2O + H+ + 4-Amino-4-cyanobutanoic acid <=> NH3 + L-Glutamate. EC 3.5.5.1; KEGG R01887; BiGG NIT2_3, NTRLASE3; also called Probable hydrolase NIT2; nitrilase; obsolete duplicate of rxn01377, rxn30416
gamma-Amino-gamma-cyanobutanoate aminohydrolase (rxn15274): NH3 + D-Glutamate => 2 H2O + H+ + 4-Amino-4-cyanobutanoic acid. EC 3.5.5.1; KEGG R01887
alpha-Aminopropiononitrile aminohydrolase (rxn15410): 2 H2O + H+ + alpha-Aminopropiononitrile <=> NH3 + D-Alanine. EC 3.5.5.1; KEGG R03542
nitrile aminohydrolase (rxn18180): 2 H2O + H+ + Nitriles <=> NH3 + Carboxylates. EC 3.5.5.1; MetaCyc 3.5.5.1-RXN; also called acetonitrilase; benzonitrilase; nitrilase
nitrilase (rxn30415): 2 H2O + 3-Indoleacetonitrile => NH3 + Indoleacetate. EC 3.5.5.1; KEGG R03093; MetaCyc RXN-1404; BiGG NIT2_1, NTRLASE; Rhea 45776, 45777, 45778, 45779; also called 3-Indoleacetonitrile aminohydrolase; Probable hydrolase NIT2; obsolete duplicate of rxn02219, rxn38356
nitrilase (rxn30416): 2 H2O + H+ + 4-Amino-4-cyanobutanoic acid <=> NH3 + L-Glutamate. EC 3.5.5.1; KEGG R01887; BiGG NIT2_3, NTRLASE3; also called Probable hydrolase NIT2; gamma-Amino-gamma-cyanobutanoate aminohydrolase; obsolete duplicate of rxn01377, rxn15273
NIT2 (NITRILASE 2) (rxn31354): NH3 + PACT => 2 H2O + H+ + Benzyl cyanide. EC 3.5.5.1; KEGG R07855; also called phenylacetonitrile aminohydrolase; obsolete duplicate of rxn07645
3.5.5.1-RXN.e (rxn37981): 2 H2O + H+ + Nitriles <=> NH3 + Carboxylates. EC 3.5.5.1; MetaCyc 3.5.5.1-RXN; also called acetonitrilase; benzonitrilase; nitrilase; nitrile aminohydrolase; obsolete duplicate of rxn18180
RXN-1404.e (rxn38356): 2 H2O + 3-Indoleacetonitrile => NH3 + Indoleacetate. EC 3.5.5.1; KEGG R03093; MetaCyc RXN-1404; BiGG NIT2_1, NTRLASE; Rhea 45776, 45777, 45778, 45779; also called 3-Indoleacetonitrile aminohydrolase; Probable hydrolase NIT2; nitrilase; obsolete duplicate of rxn02219, rxn30415
nitrilase (rxn39086): 2 H2O + H+ + alpha-Aminopropiononitrile <=> NH3 + L-Alanine. EC 3.5.5.1; KEGG R03542; BiGG NIT2_2, NTRLASE2; also called Probable hydrolase NIT2; alpha-Aminopropiononitrile aminohydrolase; obsolete duplicate of rxn09519
Ricinine aminohydrolase (rxn02567): 2 H2O + Ricinine => NH3 + 3-Carboxy-4-methoxy-N-methyl-2-pyridone. EC 3.5.5.2; KEGG R03593; MetaCyc 3.5.5.2-RXN; Rhea 22704, 22705, 22706, 22707; also called ricinine nitrilase
3-Cyano-L-alanine aminohydrolase (rxn00343): 2 H2O + L-3-Cyanoalanine <=> NH3 + L-Aspartate. EC 3.5.5.4; KEGG R00486; MetaCyc 3.5.5.4-RXN; Rhea 11188, 11189, 11190, 11191; also called beta-cyanoalanine nitrilase; cyanoalanine nitrilase
4-Chlorophenylacetonitrile aminohydrolase (rxn02891): 2 H2O + 4-Chlorobenzyl cyanide => NH3 + 4-Chlorophenylacetate. EC 3.5.5.5; KEGG R04140; MetaCyc 3.5.5.5-RXN; Rhea 20657, 20658, 20659, 20660; also called arylacetonitrilase; arylacetonitrile aminohydrolase
3,5-dibromo-4-hydroxybenzonitrile aminohydrolase (rxn03021): NH3 + 3,5-Dibromo-4-hydroxybenzoate => 2 H2O + H+ + Bromoxynil. EC 3.5.5.6; KEGG R04349; MetaCyc 3.5.5.6-RXN; Rhea 22100, 22101, 22102, 22103; also called bromoxynil nitrilase
Acrylonitrile aminohydrolase (rxn03659): 2 H2O + Vinyl cyanide => NH3 + Acrylate. EC 3.5.5.7; KEGG R05358; MetaCyc R309-RXN; also called Acrylonitrilase; Aliphatic nitrilase
aliphatic nitrilase (rxn18181): 2 H2O + H+ + Aliphatic-Nitriles <=> NH3 + Carboxylates. EC 3.5.5.7; MetaCyc 3.5.5.7-RXN; also called aliphatic nitrile aminohydrolase
Aliphatic nitrilase (rxn32150): 2 H2O + Vinyl cyanide => NH3 + Acrylate. EC 3.5.5.7; KEGG R05358; MetaCyc R309-RXN; also called Acrylonitrilase; Acrylonitrile aminohydrolase; obsolete duplicate of rxn03659
thiocyanate aminohydrolase (rxn04031): NH3 + Carbonyl sulfide => H2O + 2 H+ + Thiocyanate. EC 3.5.5.8; KEGG R05780; MetaCyc RXN-1761; also called thiocyanate hydrolase